Test2

Functional roles, each with the reactions it catalyses.

Cysteine desulfurase (EC 2.8.1.7)
  rxn09310: ATP + L-Tyrosine + L-Cysteine + 1-deoxy-D-xylulose5-phosphate => H2O + CO2 + PPi + AMP + L-Alanine + H+ + 4-Methyl-5--2-phosphoethyl-thiazole + 4-Hydroxy-benzylalcohol
tRNA (5-methylaminomethyl-2-thiouridylate)-methyltransferase (EC 2.1.1.61)
  rxn13784: (nothing) <=> RNA transcription

Class: Experimental Subsystems > RNA processing and modification